secretion system chaperone SscA
KEGG ortholog K15368
Symbol: sscA
